Type: protein
Organism: Homo sapiens

Curated causal relations that act on it:
CDK2 (Cyclin-dependent kinase 2) up-regulates the activity of [this protein] by phosphorylation at Ser628 (MVNSCITsPSTPSKK); acting in CyclinA2/CDK2.
  Evidence (PMID 21596315; Homo sapiens): There is positive reinforcement of this signaling mechanism because phosphorylation of Ser628 by CDK2/cyclin E and CDK2/cyclin A complexes produces maximal [this protein] activity

CyclinA2/CDK2 (complex: CCNA2, CDK2) up-regulates the activity of [this protein] by phosphorylation at Ser628 (MVNSCITsPSTPSKK).
  Evidence (PMID 21596315; Homo sapiens, HEK-293 cell, HeLa cell): There is positive reinforcement of this signaling mechanism because phosphorylation of Ser628 by CDK2/cyclin E and CDK2/cyclin A complexes produces maximal [this protein] activity

CyclinE/CDK2 (complex: CCNE2, CDK2) up-regulates the activity of [this protein] by phosphorylation at Ser628 (MVNSCITsPSTPSKK).
  Evidence (PMID 21596315; Homo sapiens, HEK-293 cell, HeLa cell): There is positive reinforcement of this signaling mechanism because phosphorylation of Ser628 by CDK2/cyclin E and CDK2/cyclin A complexes produces maximal [this protein] activity

E2F1 (Transcription factor E2F1) increases the expression of [this protein] by transcriptional regulation.
  Evidence (PMID 21596315; Homo sapiens): [this protein] was induced by E2F transcription factors in G1 Ectopic E2F1 activated the wild-type promoter, but not the mutant promoter, 3-fold over basal levels in 293T cells (Figure 4F), confirming the functionality of the E2F binding sites in the [this protein] promoter.

APC-c (complex: CDC27, CDC16, CDC26, ANAPC13, ANAPC1, ANAPC11, CDC23, ANAPC7, ANAPC5, ANAPC4, ANAPC2, ANAPC10) destabilizes [this protein] by ubiquitination.
  Evidence (PMID 21596315; Homo sapiens, HEK-293 cell): [this protein] is ubiquitinated by APCCDH1 in late mitosis and early G1 phase  Inactive [this protein] now becomes a substrate for APCCDH1, undergoing K11-linked polyubiquitination and proteasomal degradation. Elimination of [this protein] ensures that it does not antagonize APC/C substrate degradation during mitosis.

Regulated entity: USP37
Identifier: Q86T82
Protein name: Ubiquitin carboxyl-terminal hydrolase 37